Relations of Homo sapiens SLC3A1 in Recon X, through Pathway Commons
Pathway Commons derived these pairs by rule from the database's reactions. Any PMIDs belong to those reactions, and may not test the pair.

SLC3A1 catalyses a step that follows the step catalysed by ABCA1 [PMID 200, 10574970, 10958334, 11546643, 14770309, 14770310 and 2 more]; ATP1A1 [PMID 8833915, 9159180, 10456317, 14770310]; ATP1A2 [PMID 8833915, 9159180, 10456317, 14770310]; ATP1A3 [PMID 8833915, 9159180, 10456317, 14770310]; ATP1A4 [PMID 8833915, 9159180, 10456317, 14770310]; ATP1B1 [PMID 8833915, 9159180, 10456317, 14770310]; ATP1B2 [PMID 8833915, 9159180, 10456317, 14770310]; ATP1B3 [PMID 8833915, 9159180, 10456317, 14770310]; ATP1B4 [PMID 8833915, 9159180, 10456317, 14770310]; BCAT1 [PMID 6933702, 9165094, 10958334, 11546643, 18195088, 19184091]; BTD [PMID 12459313, 14770310, 15059618]; CAD [PMID 6469715, 10347152, 10958334, 11546643, 18195088, 19184091]; CNDP1 [PMID 4919261, 6993048, 10958334, 11546643, 12473676, 18195088 and 2 more]; CNDP2 [PMID 964683, 4074331, 4919261, 6993048, 10958334, 11546643 and 4 more]; DPEP1 [PMID 964683, 4074331, 10958334, 11546643, 18195088, 19184091]; GGCT [PMID 2570694, 10958334, 11546643, 18195088, 19184091]; GPT [PMID 10958334, 11546643, 11863375, 18195088, 19184091]; GPT2 [PMID 10958334, 11546643, 11863375, 18195088, 19184091]; HACD1 [PMID 8602861, 8661012, 10395894, 10721716, 10958334, 11546643 and 4 more]; HACD2 [PMID 8602861, 8661012, 10395894, 10721716, 10958334, 11546643 and 4 more]; KYNU [PMID 9180257, 10958334, 11546643, 18195088, 19184091]; LAP3 [PMID 1908238, 1931152, 10958334, 11546643, 18195088, 19184091]; NME1 [PMID 1296212, 3003500, 4762917, 4797019, 4822504, 5059882 and 5 more]; NME1-NME2 [PMID 1296212, 3003500, 4762917, 4797019, 4822504, 5059882 and 5 more]; NME2 [PMID 1296212, 3003500, 4762917, 4797019, 4822504, 5059882 and 5 more].
SLC3A1 catalyses a step that follows the step catalysed by NME3 [PMID 1296212, 3003500, 4762917, 4797019, 4822504, 5059882 and 5 more]; NME4 [PMID 1296212, 3003500, 4762917, 4797019, 4822504, 5059882 and 5 more]; NME5 [PMID 1296212, 3003500, 4762917, 4797019, 4822504, 5059882 and 5 more]; NME6 [PMID 1296212, 3003500, 4762917, 4797019, 4822504, 5059882 and 5 more]; NME7 [PMID 1296212, 3003500, 4762917, 4797019, 4822504, 5059882 and 5 more]; PKLR [PMID 1296212, 3003500, 4762917, 4797019, 4822504, 5059882 and 5 more]; PKM [PMID 1296212, 3003500, 4762917, 4797019, 4822504, 5059882 and 5 more]; PLD2 [PMID 11182251]; PLPBP [PMID 10958334, 11546643, 18195088, 19184091]; PSPH [PMID 9188776, 9573387]; PTDSS1; PTDSS2; SHMT1 [PMID 8505317, 8611185, 9038835]; SLC12A1 [PMID 7629105, 8640224, 10617769, 12657561, 12739168, 14770310]; SLC13A1 [PMID 10811962, 11161786, 14770310]; SLC13A2 [PMID 8946005, 8967342, 12177002, 12445824, 14770310]; SLC13A3 [PMID 10099705, 10794676, 14770310]; SLC13A4 [PMID 10535998, 14770310, 15607730]; SLC13A5 [PMID 8946005, 8967342, 12177002, 12445824, 14770310]; SLC17A1 [PMID 8815811, 12750889, 12759754, 12811560, 14770310]; SLC17A2 [PMID 8815811, 12750889, 12759754, 12811560, 14770310]; SLC17A3 [PMID 8815811, 12750889, 12759754, 12811560, 14770310]; SLC17A4 [PMID 8815811, 12750889, 12759754, 12811560, 14770310]; SLC1A4 [PMID 10958334, 11546643, 14502423, 14530974, 14770310, 18195088 and 1 more]; SLC1A5 [PMID 10958334, 11546643, 14530974, 14770310, 18195088, 19184091].
SLC3A1 catalyses a step that follows the step catalysed by SLC20A1 [PMID 8815811, 12750889, 12759754, 12811560, 14770310]; SLC22A5 [PMID 11133652, 12719981, 14770310]; SLC23A1 [PMID 10471399, 10556483, 10556521, 10631088, 14770310, 15705056]; SLC24A2 [PMID 9478004, 10484410, 10662833, 11294880, 12379639, 14770310 and 1 more]; SLC24A3 [PMID 9478004, 10484410, 10662833, 11294880, 12379639, 14770310 and 1 more]; SLC25A15 [PMID 14598172, 14770310]; SLC25A2 [PMID 14598172, 14770310]; SLC27A2 [PMID 10479480, 12856180, 14770310, 15522816]; SLC27A3 [PMID 9878842, 12856180, 14770310, 15522816]; SLC27A4 [PMID 9878842, 12856180, 14770310, 15522816]; SLC27A5 [PMID 10479480, 12856180, 14770310, 15522816]; SLC34A2 [PMID 8815811, 12750889, 12759754, 12811560, 14770310]; SLC34A3 [PMID 8815811, 12750889, 12759754, 12811560, 14770310]; SLC36A1 [PMID 10958334, 11390972, 11546643, 11959859, 18195088, 19184091]; SLC38A1 [PMID 1348489, 1376926, 7534987, 8954799, 10391915, 10747860 and 13 more]; SLC38A2 [PMID 1348489, 7534987, 8954799, 10747860, 10891391, 10930503 and 11 more]; SLC38A3 [PMID 10823827, 10958334, 11546643, 12845534, 14770310, 18195088 and 1 more]; SLC38A4 [PMID 1348489, 1376926, 7534987, 8954799, 10391915, 10747860 and 13 more]; SLC38A5 [PMID 10823827, 10958334, 11546643, 12845534, 14770310, 18195088 and 1 more]; SLC3A2 [PMID 200, 1348489, 1376926, 7534987, 8054986, 8954799 and 23 more]; SLC43A1 [PMID 10958334, 11546643, 12930836, 14624363, 15659399, 18195088 and 1 more]; SLC43A2 [PMID 10958334, 11546643, 12930836, 14624363, 15659399, 18195088 and 1 more]; SLC4A10 [PMID 14722772, 14770310]; SLC4A7 [PMID 10993873, 11875267, 14722772, 14770310]; SLC4A8 [PMID 14722772, 14770310].
SLC3A1 catalyses a step that follows the step catalysed by SLC5A1 [PMID 1372904, 2490366, 7537337, 7789985, 8063771, 8559252 and 9 more]; SLC5A10 [PMID 1372904, 1415574, 7537337, 7789985, 8282810, 11133510 and 4 more]; SLC5A11 [PMID 1372904, 7537337, 7789985, 12039040, 12133831, 12748858 and 2 more]; SLC5A12 [PMID 1372904, 1415574, 7537337, 7789985, 8282810, 11133510 and 4 more]; SLC5A2 [PMID 1372904, 1415574, 7537337, 7789985, 8282810, 11133510 and 4 more]; SLC5A3 [PMID 1372904, 1415574, 2490366, 7537337, 7789985, 8063771 and 15 more]; SLC5A5 [PMID 1372904, 2490366, 7537337, 7789985, 8063771, 8559252 and 9 more]; SLC5A7 [PMID 11027560, 11068039, 12675135, 14770310]; SLC5A9 [PMID 1372904, 1415574, 7537337, 7789985, 8282810, 11133510 and 5 more]; SLC6A1 [PMID 12719981, 14770310]; SLC6A11 [PMID 12719981, 14770310]; SLC6A12 [PMID 12719981, 14770310]; SLC6A13 [PMID 12719981, 14770310]; SLC6A14 [PMID 1348489, 1376926, 7534987, 8954799, 10391915, 10747860 and 15 more]; SLC6A2 [PMID 12719981, 14770310]; SLC6A3 [PMID 12719981, 14770310]; SLC6A4 [PMID 12719981, 14770310]; SLC6A5 [PMID 12719981, 14770310]; SLC6A6 [PMID 12719981, 14770310]; SLC6A7 [PMID 12719981, 14770310]; SLC6A8 [PMID 12719981, 14770310]; SLC7A1 [PMID 1348489, 1376926, 7534987, 8954799, 10391915, 10747860 and 13 more]; SLC7A10 [PMID 10734121, 10863037, 10958334, 11546643, 14770310, 18195088 and 1 more]; SLC7A2 [PMID 1348489, 1376926, 7534987, 8954799, 10391915, 10747860 and 13 more]; SLC7A3 [PMID 1348489, 1376926, 7534987, 8954799, 10391915, 10747860 and 13 more].
SLC3A1 catalyses a step that follows the step catalysed by SLC7A5 [PMID 10958334, 11546643, 14770309, 14770310, 18195088, 19184091]; SLC7A6 [PMID 8054986, 9878049, 10903140, 10958334, 11157794, 11318953 and 7 more]; SLC7A7 [PMID 8054986, 9878049, 10903140, 10958334, 11157794, 11318953 and 6 more]; SLC7A8 [PMID 200, 10574970, 10958334, 11546643, 14770309, 14770310 and 2 more]; SLC7A9 [PMID 14770310]; SLC8A2 [PMID 2484986, 12406570, 14770310]; SLC9A1 [PMID 2536298, 2581505, 7631746, 7759094, 8199403, 8595899 and 4 more]; SLC9A2 [PMID 2536298, 2581505, 7631746, 7759094, 8199403, 8595899 and 4 more]; SLC9A3 [PMID 2536298, 2581505, 7631746, 7759094, 8199403, 8595899 and 4 more]; SLC9A4 [PMID 2536298, 2581505, 7631746, 7759094, 8199403, 8595899 and 4 more].
SLC3A1 catalyses a step that precedes the step catalysed by ABCA1 [PMID 200, 10574970, 10958334, 11546643, 14770309, 14770310 and 2 more]; AMY1A [PMID 385176, 890964, 8528071]; AMY1B [PMID 385176, 890964, 8528071]; AMY1C [PMID 385176, 890964, 8528071]; AMY2A [PMID 385176, 890964, 8528071]; AMY2B [PMID 385176, 890964, 8528071]; ATG9B [PMID 10958334, 11546643, 18042542, 18195088, 19184091]; ATP1A1 [PMID 8833915, 9159180, 10456317, 14770310]; ATP1A2 [PMID 8833915, 9159180, 10456317, 14770310]; ATP1A3 [PMID 8833915, 9159180, 10456317, 14770310]; ATP1A4 [PMID 8833915, 9159180, 10456317, 14770310]; ATP1B1 [PMID 8833915, 9159180, 10456317, 14770310]; ATP1B2 [PMID 8833915, 9159180, 10456317, 14770310]; ATP1B3 [PMID 8833915, 9159180, 10456317, 14770310]; ATP1B4 [PMID 8833915, 9159180, 10456317, 14770310]; CAD [PMID 6469715, 10347152, 14770310]; CPA1 [PMID 1309362, 1800960, 10958334, 11546643, 18195088, 19184091]; CPA2 [PMID 1309362, 1800960, 10958334, 11546643, 18195088, 19184091]; CPA6 [PMID 1309362, 1800960, 10958334, 11546643, 18195088, 19184091]; FASN [PMID 3109378]; GATM [PMID 8547310, 10958334, 11546643, 18195088, 19184091]; LYZL1 [PMID 385176, 890964, 8528071]; NOS3 [PMID 10958334, 11546643, 18042542, 18195088, 19184091]; ODC1 [PMID 2317811, 10958334, 11546643, 18195088, 19184091]; PLD2 [PMID 11182251, 14770310].
SLC3A1 catalyses a step that precedes the step catalysed by PTDSS1 [PMID 14770310]; PTDSS2 [PMID 14770310]; SDS [PMID 2674117, 14770310]; SHMT1 [PMID 8505317, 8611185, 9038835, 14770310]; SI; SLC12A1 [PMID 7629105, 8640224, 10617769, 12657561, 12739168, 14770310]; SLC13A1 [PMID 10811962, 11161786, 14770310]; SLC13A2 [PMID 8946005, 8967342, 12177002, 12445824, 14770310]; SLC13A3 [PMID 10099705, 10794676, 14770310]; SLC13A4 [PMID 10535998, 14770310, 15607730]; SLC13A5 [PMID 8946005, 8967342, 12177002, 12445824, 14770310]; SLC17A1 [PMID 8815811, 12750889, 12759754, 12811560, 14770310]; SLC17A2 [PMID 8815811, 12750889, 12759754, 12811560, 14770310]; SLC17A3 [PMID 8815811, 12750889, 12759754, 12811560, 14770310]; SLC17A4 [PMID 8815811, 12750889, 12759754, 12811560, 14770310]; SLC1A4 [PMID 10958334, 11546643, 14502423, 14530974, 14770310, 18195088 and 1 more]; SLC1A5 [PMID 10958334, 11546643, 14530974, 14770310, 18195088, 19184091]; SLC20A1 [PMID 8815811, 12750889, 12759754, 12811560, 14770310]; SLC22A5 [PMID 11133652, 12719981, 14770310]; SLC23A1 [PMID 10471399, 10556483, 10556521, 10631088, 14770310, 15705056]; SLC24A2 [PMID 9478004, 10484410, 10662833, 11294880, 12379639, 14770310 and 1 more]; SLC24A3 [PMID 9478004, 10484410, 10662833, 11294880, 12379639, 14770310 and 1 more]; SLC25A11 [PMID 10958334, 11546643, 14598172, 18195088, 19184091]; SLC25A15 [PMID 10958334, 11546643, 14598172, 18195088, 19184091]; SLC25A2 [PMID 10958334, 11546643, 14598172, 18195088, 19184091].
SLC3A1 catalyses a step that precedes the step catalysed by SLC27A2 [PMID 10479480, 12856180, 14770310, 15522816]; SLC27A3 [PMID 9878842, 12856180, 14770310, 15522816]; SLC27A4 [PMID 9878842, 12856180, 14770310, 15522816]; SLC27A5 [PMID 10479480, 12856180, 14770310, 15522816]; SLC2A1 [PMID 1701966, 2182619, 2656669, 3103217, 3170580, 3399500 and 23 more]; SLC2A10 [PMID 1701966, 2182619, 2656669, 3103217, 3170580, 3399500 and 23 more]; SLC2A11 [PMID 1701966, 2182619, 2656669, 3103217, 3170580, 3399500 and 23 more]; SLC2A12 [PMID 1701966, 2182619, 2656669, 3103217, 3170580, 3399500 and 23 more]; SLC2A14 [PMID 1701966, 2182619, 2656669, 3103217, 3170580, 3399500 and 23 more]; SLC2A2 [PMID 1701966, 2182619, 2656669, 3103217, 3170580, 3399500 and 23 more]; SLC2A3 [PMID 1701966, 2182619, 2656669, 3103217, 3170580, 3399500 and 23 more]; SLC2A4 [PMID 1701966, 2182619, 2656669, 3103217, 3170580, 3399500 and 23 more]; SLC2A6 [PMID 1701966, 2182619, 2656669, 3103217, 3170580, 3399500 and 23 more]; SLC2A7 [PMID 1701966, 2182619, 2656669, 3103217, 3170580, 3399500 and 23 more]; SLC2A8 [PMID 1701966, 2182619, 2656669, 3103217, 3170580, 3399500 and 23 more]; SLC2A9 [PMID 1701966, 2182619, 2656669, 3103217, 3170580, 3399500 and 23 more]; SLC34A2 [PMID 8815811, 12750889, 12759754, 12811560, 14770310]; SLC34A3 [PMID 8815811, 12750889, 12759754, 12811560, 14770310]; SLC36A1 [PMID 10958334, 11390972, 11546643, 11959859, 18195088, 19184091]; SLC38A1 [PMID 1348489, 1376926, 7534987, 8954799, 10391915, 10747860 and 13 more]; SLC38A2 [PMID 1348489, 7534987, 8954799, 10747860, 10891391, 10930503 and 11 more]; SLC38A3 [PMID 10823827, 10958334, 11546643, 12845534, 14770310, 18195088 and 1 more]; SLC38A4 [PMID 1348489, 1376926, 7534987, 8954799, 10391915, 10747860 and 13 more]; SLC38A5 [PMID 10823827, 10958334, 11546643, 12845534, 14770310, 18195088 and 1 more]; SLC3A2 [PMID 200, 1348489, 1376926, 7534987, 8954799, 9878049 and 23 more].
SLC3A1 catalyses a step that precedes the step catalysed by SLC43A1 [PMID 10958334, 11546643, 12930836, 14624363, 15659399, 18195088 and 1 more]; SLC43A2 [PMID 10958334, 11546643, 12930836, 14624363, 15659399, 18195088 and 1 more]; SLC4A10 [PMID 14722772, 14770310]; SLC4A7 [PMID 10993873, 11875267, 14722772, 14770310]; SLC4A8 [PMID 14722772, 14770310]; SLC5A1 [PMID 1372904, 2490366, 7537337, 7789985, 8063771, 8559252 and 11 more]; SLC5A10 [PMID 1372904, 1415574, 7537337, 7789985, 8282810, 11133510 and 4 more]; SLC5A11 [PMID 1372904, 7537337, 7789985, 12039040, 12133831, 12748858 and 2 more]; SLC5A12 [PMID 1372904, 1415574, 7537337, 7789985, 8282810, 11133510 and 4 more]; SLC5A2 [PMID 1372904, 1415574, 7537337, 7789985, 8282810, 11133510 and 4 more]; SLC5A3 [PMID 1372904, 1415574, 2490366, 7537337, 7789985, 8063771 and 15 more]; SLC5A5 [PMID 1372904, 2490366, 7537337, 7789985, 8063771, 8559252 and 9 more]; SLC5A7 [PMID 11027560, 11068039, 12675135, 14770310]; SLC5A9 [PMID 1372904, 1415574, 7537337, 7789985, 8282810, 11133510 and 5 more]; SLC6A1 [PMID 12719981, 14770310]; SLC6A11 [PMID 12719981, 14770310]; SLC6A12 [PMID 12719981, 14770310]; SLC6A13 [PMID 12719981, 14770310]; SLC6A14 [PMID 1348489, 1376926, 7534987, 8954799, 10391915, 10747860 and 15 more]; SLC6A2 [PMID 12719981, 14770310]; SLC6A3 [PMID 12719981, 14770310]; SLC6A4 [PMID 12719981, 14770310]; SLC6A5 [PMID 12719981, 14770310]; SLC6A6 [PMID 8010975, 12719981, 14770310]; SLC6A7 [PMID 12719981, 14770310].
SLC3A1 catalyses a step that precedes the step catalysed by SLC6A8 [PMID 12719981, 14770310]; SLC7A1 [PMID 1348489, 1376926, 7534987, 8954799, 10391915, 10747860 and 13 more]; SLC7A10 [PMID 10734121, 10863037, 10958334, 11546643, 14770310, 18195088 and 1 more]; SLC7A2 [PMID 1348489, 1376926, 7534987, 8954799, 10391915, 10747860 and 13 more]; SLC7A3 [PMID 1348489, 1376926, 7534987, 8954799, 10391915, 10747860 and 13 more]; SLC7A5 [PMID 10958334, 11546643, 14770309, 14770310, 18195088, 19184091]; SLC7A6 [PMID 9878049, 10903140, 10958334, 11318953, 11546643, 14770309 and 3 more]; SLC7A7 [PMID 9878049, 10080182, 10080183, 10631139, 10903140, 10958334 and 5 more]; SLC7A8 [PMID 200, 10574970, 10958334, 11546643, 14770309, 14770310 and 2 more]; SLC8A2 [PMID 2484986, 12406570, 14770310]; SLC9A1 [PMID 2536298, 2581505, 7631746, 7759094, 8199403, 8595899 and 4 more]; SLC9A2 [PMID 2536298, 2581505, 7631746, 7759094, 8199403, 8595899 and 4 more]; SLC9A3 [PMID 2536298, 2581505, 7631746, 7759094, 8199403, 8595899 and 4 more]; SLC9A4 [PMID 2536298, 2581505, 7631746, 7759094, 8199403, 8595899 and 4 more]; SLC9A7 [PMID 11279194, 14770310, 15522866]; SLC9A8 [PMID 11279194, 14770310, 15522866]; SPTLC1 [PMID 14770310]; SPTLC2 [PMID 14770310]; TPSAB1 [PMID 1800960, 10958334, 11546643, 18195088, 19184091]; TPSB2 [PMID 1800960, 10958334, 11546643, 18195088, 19184091]; TPSD1 [PMID 1800960, 10958334, 11546643, 18195088, 19184091].
SLC3A1 controls production of D-glucopyranose.
SLC3A1 controls transport of the chemical L-alanine [PMID 10958334, 11546643, 18195088, 19184091]; L-cystine [PMID 10958334, 11318953, 11546643, 18195088, 19184091]; L-leucine [PMID 10958334, 11546643, 18195088, 19184091]; L-lysinium(1+) [PMID 11318953, 14770310]; L-serine [PMID 14770310]; Sodium [PMID 14770310]; ornithine [PMID 10958334, 11546643, 18195088, 19184091].
SLC3A1 is in a complex with SLC7A7; SLC7A9 [PMID 14681455, 32494597, 32817565].